Pathway figure: Sink into the Epigenome: Histones as repositories that influence cellular metabolism
Paper: Sink into the Epigenome: Histones as repositories that influence cellular metabolism. Cunqi Ye, et al. Trends Endocrinol Metab. 2018 Sep;29(9):626-637. PMC6109460, F1
Text mining of the figure suggests these Homo sapiens genes: MFAP1, ACSM3

Caption: SAM synthesized from methionine donates methyl groups to various methyl recipients. Alternatively, SAM can be decarboxylated for the synthesis of polyamines, and the recycling of the byproduct methylthioadenosine is known as the methionine salvage pathway. SAM-dependent methylation generates SAH, and the subsequent hydrolysis of SAH produces adenosine and homocysteine, which can feed purine metabolism and transsulfuration for cysteine and glutathione synthesis, respectively. Homocysteine can also be recycled for methionine synthesis. Folate and choline are metabolized to provide necessary methyl groups for remethylating homocysteine.
